Caption: Glycerophospholipid (GPL) metabolism in regular trypanosomatids (RT), symbiont harboring trypanosomatid (SHT), and trypanosomatid proteobacterial endosymbiont (TPE). The scheme summarizes the metabolic pathways of GPL synthesis considering the genes identified in RT, SHT, and Candidatus Kinetoplastibacterium crithidii (A. deanei symbiont). The synthesis of GPL can use metabolic intermediates, such as DHAP and G3P, for the synthesis of PA, a central molecule in the metabolism of GPL. In RTs and SHTs, CDP-DAG is produced from PA, thus enabling the synthesis of zwiterionic GPL (PS, PE, and PC) or the production of PGP. It is important to note that in these organisms, the synthesis of CL does not pass through PGP but occurs through the metabolites CDP-DAG and PG to form CL. Differently, the TPE can use PGP to produce PG, but genes encoding prokaryotic enzymes that produce CL have not been found. RT and SHT present genes for PC synthesis from PE methylation through the Greenberg pathways (highlighted in the green background) and through de-novo synthesis via the Kennedy pathway (highlighted in the blue background). PE can be produced from the Kennedy pathway or in reverse from PS (the latter path was also identified in the symbiont). One possibility is that a phospholipase D (PLD) could act on the metabolism of lyso-PC and lyso-PE molecules, which could be obtained from the environment and used as a source to produce GPL. For detailed identification of enzymes and molecules of these pathways, check and . CL, cardiolipin; DAG, diacylglycerol; DAGP, diacylglycerol phosphate; DHAP, dihydroxyacetone; G3P, glycerol 3 phosphate; Lyso-PA, lyso-phosphatidic acid; Lyso-PC:, lso-phosphatidylcholine; Lyso-PE, lyso-phosphatidylethanolamine; PA, phosphatidic acid; PC, phosphatidylcholine; PE, phosphatidylethanolamine; PG, phosphatidylglycerol; PGP, phosphatidylglycerolphosphate; PS, phosphatidylserine; RT, regular trypanosomatids; SHT, symbiont harboring trypanosomatids; TPE, trypanosomatid proteobacterial endosymbiont.
Paper: The Importance of Glycerophospholipid Production to the Mutualist Symbiosis of Trypanosomatids. Allan C. de Azevedo-Martins, et al. Pathogens. 2022 Jan;11(1):41. PMC8779180, F4
Pathway figure: Importance of Glycerophospholipid Production to the Mutualist Symbiosis of Trypanosomatids
